flavone synthase II
EC 1.14.19.76
Class: Oxidoreductases > Acting on paired donors, with incorporation or reduction of molecular oxygen > With oxidation of a pair of donors resulting in the reduction of O2 to two molecules of water
Systematic name: flavanone,[reduced NADPH---hemoprotein reductase]:oxygen oxidoreductase (flavone-forming)
Also called: CYP93B16 (gene name); CYP93G1 (gene name); FNS II

## Reaction
a flavanone + [reduced NADPH---hemoprotein reductase] + O2 = a flavone + [oxidized NADPH---hemoprotein reductase] + 2 H2O

## Reactions in KEGG
Flavanone + [Reduced NADPH---hemoprotein reductase] + Oxygen <=> Flavone + [Oxidized NADPH---hemoprotein reductase] + 2 H2O (R12276)
Liquiritigenin + [Reduced NADPH---hemoprotein reductase] + Oxygen <=> 7,4'-Dihydroxyflavone + [Oxidized NADPH---hemoprotein reductase] + 2 H2O (R12277)
Naringenin + [Reduced NADPH---hemoprotein reductase] + Oxygen <=> Apigenin + [Oxidized NADPH---hemoprotein reductase] + 2 H2O (R12278)
Eriodictyol + [Reduced NADPH---hemoprotein reductase] + Oxygen <=> Luteolin + [Oxidized NADPH---hemoprotein reductase] + 2 H2O (R12279)

## Substrates
flavanone; [reduced NADPH---hemoprotein reductase]; O2

## Products
flavone; [oxidized NADPH---hemoprotein reductase]; H2O

## Pathways
Flavonoid biosynthesis (map00941)
Isoflavonoid biosynthesis (map00943)
Metabolic pathways (map01100)
Biosynthesis of secondary metabolites (map01110)

## Comment
A cytochrome P-450 (heme-thiolate) protein found in plants. The rice enzyme channels flavanones to the biosynthesis of tricin O-linked conjugates. cf. EC 1.14.20.5, flavone synthase I.

## Orthologs
flavone synthase II (CYP93B2_16, K23179)
flavone synthase II (CYP93G1, K23180)

## History
EC 1.14.19.76 created 2018

## References
Martens S and Forkmann G. Cloning and expression of flavone synthase II from Gerbera hybrids. Plant J 20:611-8 (1999) PMID:10652133
Fliegmann J et al. Flavone synthase II (CYP93B16) from soybean (Glycine max L.). Phytochemistry 71:508-14 (2010) PMID:20132953
Lam PY et al. Cytochrome P450 93G1 Is a Flavone Synthase II That Channels Flavanones to the Biosynthesis of Tricin O-Linked Conjugates in Rice. Plant Physiol 165:1315-1327 (2014) PMID:24843076
